MNXR166765: (+)-thujan-3-ol dehydrogenase

Reaction: H(+) + NADPH + (+)-thujan-3-one = NADP(+) + (+)-thujan-3-ol
Mass and charge balanced.
Compounds:
- H(+) (MNXM1; mnx:PROTON), H, charge 1, SMILES [H+]
- NADPH (MNXM738702; chebi:57783), C21H26N7O17P3, charge -4, SMILES NC(=O)C1=CN([C@@H]2O[C@H](COP(=O)([O-])OP(=O)([O-])OC[C@H]3O[C@@H](N4C=NC5=C4N=CN=C5N)[C@H](OP(=O)([O-])[O-])[C@@H]3O)[C@@H](O)[C@H]2O)C=CC1
- (+)-thujan-3-one (MNXM741732; chebi:50043), C10H16O, charge 0, SMILES CC(C)[C@@]12CC(=O)[C@@H](C)[C@@H]1C2
- NADP(+) (MNXM5; chebi:58349), C21H25N7O17P3, charge -3, SMILES NC(=O)C1=CC=C[N+]([C@@H]2O[C@H](COP(=O)([O-])OP(=O)([O-])OC[C@H]3O[C@@H](N4C=NC5=C4N=CN=C5N)[C@H](OP(=O)([O-])[O-])[C@@H]3O)[C@@H](O)[C@H]2O)=C1
- (+)-thujan-3-ol (MNXM733873; chebi:63902), C10H18O, charge 0, SMILES CC(C)[C@@]12C[C@@H](O)[C@@H](C)[C@@H]1C2
EC numbers: 1.1.1.323 ((+)-thujan-3-ol dehydrogenase)

The same reaction in each source database:
- Rhea 32339: (+)-thujan-3-ol + NADP(+) = (+)-thujan-3-one + NADPH + H(+)
